SBML model, repository KevinJChen/cellcollective: MAPK Cancer Cell Fate Network

Publication: PMID 24250280

The Mitogen-Activated Protein Kinase (MAPK) network consists of tightly interconnected signalling pathways involved in diverse cellular processes, such as cell cycle, survival, apoptosis and differentiation. Although several studies reported the involvement of these signalling cascades in cancer deregulations, the precise mechanisms underlying their influence on the balance between cell proliferation and cell death (cell fate decision) in pathological circumstances remain elusive. Based on an extensive analysis of published data, we have built a comprehensive and generic reaction map for the MAPK signalling network, using CellDesigner software. In order to explore the MAPK responses to different stimuli and better understand their contributions to cell fate decision, we have considered the most crucial components and interactions and encoded them into a logical model, using the software GINsim. Our logical model analysis particularly focuses on urinary bladder cancer, where MAPK network deregulations have often been associated with specific phenotypes. To cope with the combinatorial explosion of the number of states, we have applied novel algorithms for model reduction and for the compression of state transition graphs, both implemented into the software GINsim. The results of systematic simulations for different signal combinations and network perturbations were found globally coherent with published data. In silico experiments further enabled us to delineate the roles of specific components, cross-talks and regulatory feedbacks in cell fate decision. Finally, tentative proliferative or anti-proliferative mechanisms can be connected with established bladder cancer deregulations, namely Epidermal Growth Factor Receptor (EGFR) over-expression and Fibroblast Growth Factor Receptor 3 (FGFR3) activating mutations.

Compartments: extracellular; cytosol

Species
- FGFR3_stimulus: symbol S_16; in extracellular; fixed. Refer to an FGFR3 stimulus.
- TGFBR_stimulus: symbol S_19; in extracellular; fixed. TGFBR_stimulus refers to a stimulus known to cause TGFBR activation.
- DNA_damage: symbol S_31; in extracellular; fixed. Agents that damage DNA.
- EGFR_stimulus: symbol S_47; in extracellular; fixed. Refer an EGFR stimulus.
- MDM2: symbol S_1; in cytosol; initial 0; levels 0-1. Name: E3 ubiquitin-protein ligase Mdm2 Gene Name: MDM2 UNIPROT ID: Q00987 Gene ID: 4193
- Apoptosis: symbol S_2; in cytosol; initial 0; levels 0-1. Programmed cell death
- TGFBR: symbol S_3; in cytosol; initial 0; levels 0-1. Name: Transforming growth factor beta receptor 1, 2, and 3 Gene Name: TGFBR1, TGFBR2, TGFBR3 UNIPROT ID: P36897, P37173, Q03167 Gene ID: 7046, 7048, 7049
- p21: symbol S_4; in cytosol; initial 0; levels 0-1. Name: Cyclin-dependent kinase inhibitor 1A Gene Name: CDKN1A UNIPROT ID: P38936 Gene ID: 1026
- Growth_Arrest: symbol S_5; in cytosol; initial 0; levels 0-1. Cell growth arrest
- GAB1: symbol S_6; in cytosol; initial 0; levels 0-1. Name: GRB2-associated-binding protein 1 Gene Name: GAB1 UNIPROT ID: Q13480 Gene ID: 2549
- GRB2: symbol S_7; in cytosol; initial 0; levels 0-1. Name: Growth factor receptor-bound protein 2 Gene Name: GRB2 UNIPROT ID: P62993 Gene ID: 2885
- DUSP1: symbol S_8; in cytosol; initial 0; levels 0-1. Name: Dual specificity protein phosphatase 1 Gene Name: DUSP1 UNIPROT ID: P28562 Gene ID: 1843
- p14: symbol S_9; in cytosol; initial 0; levels 0-1. Name: Cyclin-dependent kinase inhibitor 2A Gene Name: CDKN2A UNIPROT ID: P42771 Gene ID: 1029
- PKC: symbol S_10; in cytosol; initial 0; levels 0-1. Name: Protein kinase C alpha, beta, and gamma Gene Name: PRKCA, PRKCB, PRKCG UNIPROT ID: P17252, P05771, P05129 Gene ID: 5578, 5579, 5582
- AP1: symbol S_11; in cytosol; initial 0; levels 0-1. Gene ID: 3725/2353/1386 UNIPROT ID: P05412/P01100/ P15336 Gene Name: JUN/FOS/ATF2 Name: Activator protein 1 AP1 is a heterodimer of either JUN and FOS or ATF2
- SMAD: symbol S_12; in cytosol; initial 0; levels 0-1. Name: Mothers against decapentaplegic homolog 2, 3, and 4 Gene Name: SMAD2, SMAD3, SMAD4 UNIPROT ID: Q15796, P84022, Q13485 Gene ID: 4087, 4088, 4089
- FGFR3: symbol S_13; in cytosol; initial 0; levels 0-1. Name: Fibroblast growth factor receptor 3 Gene Name: FGFR3 UNIPROT ID: P22607 Gene ID: 2261
- GADD45: symbol S_14; in cytosol; initial 0; levels 0-1. Name: Growth arrest and DNA damage-inducible protein GADD45 alpha, beta, and gamma Gene Name: GADD45A, GADD45B, GADD45G UNIPROT ID: P24522, O75293, O95257 Gene ID: 1647, 4616, 10912
- PPP2CA: symbol S_15; in cytosol; initial 0; levels 0-1. Name: Protein phosphatase 2 catalytic subunit alpha Gene Name: PPP2CA UNIPROT ID: P67775 Gene ID: 5515
- RSK: symbol S_17; in cytosol; initial 0; levels 0-1. Name: Ribosomal protein S6 kinase alpha-1, 2, 3, and 6 Gene Name: RPS6KA1, RPS6KA2, RPS6KA3, RPS6KA6 UNIPROT ID: Q15418, Q15349, P51812, Q9UK32 Gene ID: 6195, 6196, 6197, 27330
- JUN: symbol S_18; in cytosol; initial 0; levels 0-1. Name: Proto-oncogene c-Jun Gene Name: JUN UNIPROT ID: P05412 Gene ID: 3725
- PDK1: symbol S_20; in cytosol; initial 0; levels 0-1. Name: Pyruvate dehydrogenase kinase, isozyme 1 Gene Name: PDK1 UNIPROT ID: Q15118 Gene ID: 5163
- PLCG: symbol S_21; in cytosol; initial 0; levels 0-1. Name: Phospholipase C, gamma 1 and 2 Gene Name: PLCG1, PLCG2 UNIPROT ID: P19174, P16885 Gene ID: 5335, 5336
- SPRY: symbol S_22; in cytosol; initial 0; levels 0-1. Name: Protein sprouty homolog 2 Gene Name: SPRY2 UNIPROT ID: O43597 Gene ID: 10253
- PI3K: symbol S_23; in cytosol; initial 0; levels 0-1. Name: Phosphatidylinositol 4,5-bisphosphate 3-kinase catalytic subunit alpha isoform Gene Name: PIK3CA UNIPROT ID: P42336 Gene ID: 5290
- AKT: symbol S_24; in cytosol; initial 0; levels 0-1. Name: Serine/threonine-protein kinase AKT family UNIPROT ID: P31749, P31751, Q9Y243 Gene Name: AKT1, AKT2, and AKT3 Gene ID: 207, 208, 10000
- JNK: symbol S_25; in cytosol; initial 0; levels 0-1. Name: Mitogen-activated protein kinase 8, 9, and 10 Gene Name: MAPK8, MAPK9, MAPK10 UNIPROT ID: P45983, P45984, P53779 Gene ID: 5599, 5601, 5602
- RAF: symbol S_26; in cytosol; initial 0; levels 0-1. Name: V-raf-1 murine leukemia viral oncogene homolog 1, Serine/threonine-protein kinase B-raf, and Serine/threonine-protein kinase A-Raf Gene ID: RAF1, BRAF, ARAF UNIPROT ID: P04049, P15056, P10398 Gene ID: 5894, 673, 369
- FOS: symbol S_27; in cytosol; initial 0; levels 0-1. Name: Proto-oncogene c-Fos Gene Name: FOS UNIPROT ID: P01100 Gene ID: 2353
- TAK1: symbol S_28; in cytosol; initial 0; levels 0-1. Name: Mitogen-activated protein kinase kinase kinase 7 Gene Name: MAP3K7 UNIPROT ID: O43318 Gene ID: 6885
- FRS2: symbol S_29; in cytosol; initial 0; levels 0-1. Name: Fibroblast growth factor receptor substrate 2 Gene Name: FRS2 UNIPROT ID: Q8WU20 Gene ID: 10818
- ERK: symbol S_30; in cytosol; initial 0; levels 0-1. Name: Mitogen-activated protein kinases 1 and 3 Gene Name: MAPK1, MAPK3 UNIPROT ID: P28482, P27361 Gene ID: 5594, 5595
- p53: symbol S_32; in cytosol; initial 0; levels 0-1. Name: Cellular tumor antigen p53 Gene Name: TP53 UNIPROT ID: P04637 Gene ID: 7157
- MAX: symbol S_33; in cytosol; initial 0; levels 0-1. Name: Myc-associated factor X Gene Name: MAX UNIPROT ID: P61244 Gene ID: 4149
- TAOK: symbol S_34; in cytosol; initial 0; levels 0-1. Name: Serine/threonine-protein kinase TAO1, TAO2, and TAO3 Gene Name: TAOK1, TAOK2, and TAOK3 UNIPROT ID: Q7L7X3, Q9UL54, Q9H2K8 Gene ID: 57551, 9344
- FOXO3: symbol S_35; in cytosol; initial 0; levels 0-1. Name: Forkhead box protein O3 Gene Name: FOXO3 UNIPROT ID: O43524 Gene ID: 2309
- EGFR: symbol S_36; in cytosol; initial 0; levels 0-1. Name: Epidermal growth factor receptor Gene Name: EGFR UNIPROT ID: P00533 Gene ID: 1956
- MSK: symbol S_37; in cytosol; initial 0; levels 0-1. Name: Ribosomal protein S6 kinase alpha 4 and 5 Gene Name: RPS6KA4, RPS6KA5 UNIPROT ID: O75676, O75582 Gene ID: 8986, 9252
- BCL2: symbol S_38; in cytosol; initial 0; levels 0-1. Name: Apoptosis regulator Bcl-2 Gene Name: BCL2 UNIPROT ID: P10415 Gene ID: 596
- p38: symbol S_39; in cytosol; initial 0; levels 0-1. Name: Mitogen-activated protein kinase 11, 12, 13, and 14 Gene Name: MAPK11, MAPK12, MAPK13, MAPK14 UNIPROT ID: Q15759, P53778, O15264, Q16539 Gene ID: 5600, 6300, 5603, 1432
- MYC: symbol S_40; in cytosol; initial 0; levels 0-1. Name: V-myc avian myelocytomatosis viral oncogene homolog Gene Name: MYC UNIPROT ID: P01109 Gene ID: 420332
- MAP3K1_3: symbol S_41; in cytosol; initial 0; levels 0-1. Name: Mitogen-activated protein kinase kinase kinase 1, 2, and 3 Gene Name: MAP3K1, MAP3K2, MAP3K3 UNIPROT ID: Q13233, Q9Y2U5, Q99759 Gene ID: 4214, 10746, 4215
- RAS: symbol S_42; in cytosol; initial 0; levels 0-1. Name: GTPase HRas, GTPase KRas, and GTPase NRas Gene Name: HRAS, KRAS, NRAS UNIPROT ID: P01112, P01116, P01111 Gene ID: 3265, 3845, 4893
- Proliferation: symbol S_43; in cytosol; initial 0; levels 0-1. Cell proliferation (increase in cell numbers)
- MEK1_2: symbol S_44; in cytosol; initial 0; levels 0-1. Name: Mitogen-activated protein kinase kinase 1 and 2 Gene Name: MAP2K1, MAP2K2 UNIPROT ID: Q02750, P36507 Gene ID: 5604, 5605
- MTK1: symbol S_45; in cytosol; initial 0; levels 0-1. Name: Mitogen-activated protein kinase kinase kinase 4 Gene Name: MAP3K4 UNIPROT ID: Q9Y6R4 Gene ID: 4216
- CREB: symbol S_46; in cytosol; initial 0; levels 0-1. Name: Cyclic AMP-responsive element-binding protein 1 Gene Name: CREB1 UNIPROT ID: P16220 Gene ID: 1385
- PTEN: symbol S_48; in cytosol; initial 0; levels 0-1. Name: Phosphatase and tensin homolog Gene Name: PTEN UNIPROT ID: P60484 Gene ID: 5728
- ATF2: symbol S_49; in cytosol; initial 0; levels 0-1. Name: Cyclic AMP-dependent transcription factor ATF-2 Gene Name: ATF2 UNIPROT ID: P15336 Gene ID: 1386
- SOS: symbol S_50; in cytosol; initial 0; levels 0-1. Name: Son of sevenless homolog 1 and 2 Gene Name: SOS1, SOS2 UNIPROT ID: Q07889, Q07890 Gene ID: 6654, 6655
- p70: symbol S_51; in cytosol; initial 0; levels 0-1. Name: Ribosomal protein S6 kinase beta 1 and 2 Gene Name: RPS6KB1 and RPS6KB2 UNIPROT ID: P23443, Q9UBS0 Gene ID: 6198, 6199
- ATM: symbol S_52; in cytosol; initial 0; levels 0-1. Name: Serine-protein kinase ATM Gene Name: ATM UNIPROT ID: Q13315 Gene ID: 472
- ELK1: symbol S_53; in cytosol; initial 0; levels 0-1. Name: ETS domain-containing protein Elk-1 Gene Name: ELK1 UNIPROT ID: P19419 Gene ID: 2002

Logical rules
- MDM2: level 1 if S_32 = 1 and not (S_9 = 1) or S_24 = 1 and not (S_9 = 1); otherwise 0
   inputs: p53 (activates), p14 (inhibits), AKT (activates)
   AKT or p53 and not p14 activate MDM2.
- Apoptosis: level 1 if S_35 = 1 and S_32 = 1 and not (S_38 = 1 or S_30 = 1); otherwise 0
   inputs: ERK (inhibits), FOXO3 (activates), BCL2 (inhibits), p53 (activates)
   FOXO3 activates Apoptosis in the presence of p53. ERK and BCL2 are negative regulators of Apoptosis which express dominance over FOXO3.
- TGFBR: level 1 if S_19 = 1; otherwise 0
   inputs: TGFBR_stimulus (activates)
   TGFBR_stimulus activates TGFBR.
- p21: level 1 if S_32 = 1 and not (S_24 = 1); otherwise 0
   inputs: p53 (activates), AKT (inhibits)
   p53 and not AKT activate p21.
- Growth_Arrest: level 1 if S_4 = 1; otherwise 0
   inputs: p21 (activates)
   p21 activates Growth_Arrest.
- GAB1: level 1 if S_7 = 1 or S_23 = 1; otherwise 0
   inputs: GRB2 (activates), PI3K (activates)
   GRB2 or PI3K activate GAB1.
- GRB2: level 1 if S_36 = 1 or S_3 = 1 or S_29 = 1; otherwise 0
   inputs: EGFR (activates), TGFBR (activates), FRS2 (activates)
   EGFR, FRS2 or TGFBR activate GRB2.
- DUSP1: level 1 if S_46 = 1; otherwise 0
   inputs: CREB (activates)
   CREB positively regulates DUSP1.
- p14: level 1 if S_40 = 1; otherwise 0
   inputs: MYC (activates)
   MYC activates p14.
- PKC: level 1 if S_21 = 1; otherwise 0
   inputs: PLCG (activates)
   PLCG activates PKC.
- AP1: level 1 if S_18 = 1 and (S_27 = 1 or S_49 = 1); otherwise 0
   inputs: FOS (activates), JUN (activates), ATF2 (activates)
   JUN activates AP1 in the presence of either ATF2 or FOS.
- SMAD: level 1 if S_3 = 1; otherwise 0
   inputs: TGFBR (activates)
   TGFBR activates SMAD.
- FGFR3: level 1 if S_16 = 1 and not (S_10 = 1 or S_7 = 1); otherwise 0
   inputs: GRB2 (inhibits), PKC (inhibits), FGFR3_stimulus (activates)
   FGFR3_stimulus activates FGFR3. GRB2 and PKC are negative regulators of FGFR3 which express dominance over FGFR3_stimulus.
- GADD45: level 1 if S_12 = 1 or S_32 = 1; otherwise 0
   inputs: SMAD (activates), p53 (activates)
   SMAD or p53 activate GADD45.
- PPP2CA: level 1 if S_39 = 1; otherwise 0
   inputs: p38 (activates)
   p38 activates PPP2CA.
- RSK: level 1 if S_30 = 1; otherwise 0
   inputs: ERK (activates)
   ERK activates RSK.
- JUN: level 1 if S_25 = 1; otherwise 0
   inputs: JNK (activates)
   JNK activates JUN.
- PDK1: level 1 if S_23 = 1; otherwise 0
   inputs: PI3K (activates)
   PI3k activate PDK1.
- PLCG: level 1 if S_36 = 1 or S_13 = 1; otherwise 0
   inputs: FGFR3 (activates), EGFR (activates)
   EGFR or FGFR3 activate PLCG.
- SPRY: level 1 if S_30 = 1; otherwise 0
   inputs: ERK (activates)
   ERK activates SPRY.
- PI3K: level 1 if S_6 = 1 or S_42 = 1 and S_50 = 1; otherwise 0
   inputs: RAS (activates), SOS (activates), GAB1 (activates)
   GAB1 or RAS and SOS activate PI3K.
- AKT: level 1 if S_20 = 1 and not (S_48 = 1); otherwise 0
   inputs: PTEN (inhibits), PDK1 (activates)
   AKT is activated by PDK1 and inhibited by PTEN, which expresses dominance over PDK1.
- JNK: level 1 if S_28 = 1 and S_34 = 1 or S_34 = 1 and S_41 = 1 or S_28 = 1 and not (S_8 = 1) or S_45 = 1 and not (S_8 = 1) or S_28 = 1 and S_45 = 1 or S_34 = 1 and not (S_8 = 1) or S_34 = 1 and S_45 = 1 or S_41 = 1 and not (S_8 = 1) or S_28 = 1 and S_41 = 1 or S_41 = 1 and S_45 = 1; otherwise 0
   inputs: TAOK (activates), DUSP1 (inhibits), MAP3K1_3 (activates), TAK1 (activates), MTK1 (activates)
   MAP3K1_3 activates JNK, when DUSP1 is inactive. MAP3K1_3 adn MTK1 activate JNK. MTK1 activates JNK, when DUSP1 is inactive. TAK1 and MTK1 activate JNK. TAK1 and MAP3K1_3 activate JNK. TAK1 activates JNK, when DUSP1 is inactive. TAK1 and TAOK activate JNK. TAOK and MTK1 activate JNK. TAOK and MAP3K1_3 activate JNK. TAOK activates JNK, when DUSP1 is inactive.
- RAF: level 1 if S_42 = 1 and not (S_30 = 1 or S_24 = 1) or S_10 = 1 and not (S_30 = 1 or S_24 = 1); otherwise 0
   inputs: ERK (inhibits), PKC (activates), RAS (activates), AKT (inhibits)
   PKC or RAS and not AKT or not ERK activate RAF.
- FOS: level 1 if S_30 = 1 and S_17 = 1 and (S_53 = 1 or S_46 = 1); otherwise 0
   inputs: ERK (activates), ELK1 (activates), CREB (activates), RSK (activates)
   ERK upregulates FOS in the presence of RSK and either CREB or ELK1.
- TAK1: level 1 if S_3 = 1; otherwise 0
   inputs: TGFBR (activates)
   TGFBR activates TAK1.
- FRS2: level 1 if S_13 = 1 and not (S_7 = 1 or S_22 = 1); otherwise 0
   inputs: SPRY (inhibits), GRB2 (inhibits), FGFR3 (activates)
   FGFR3 and not GRB2 and not SPRY activate FRS2.
- ERK: level 1 if S_44 = 1; otherwise 0
   inputs: MEK1_2 (activates)
   MEK1_2 activates ERK.
- p53: level 1 if S_52 = 1 and not (S_1 = 1) or S_39 = 1 and not (S_1 = 1) or S_52 = 1 and S_39 = 1; otherwise 0
   inputs: MDM2 (inhibits), ATM (activates), p38 (activates)
   ATM and p38 activate p53. ATM activates p53, when MDM2 is inactive. p38 activates p53, when MDM2 is inactive.
- MAX: level 1 if S_39 = 1; otherwise 0
   inputs: p38 (activates)
   p38 activates MAX.
- TAOK: level 1 if S_52 = 1; otherwise 0
   inputs: ATM (activates)
   ATM activates TAOK.
- FOXO3: level 1 if S_25 = 1 and not (S_24 = 1); otherwise 0
   inputs: AKT (inhibits), JNK (activates)
   FOXO3 is activated by JNK and downregulated by AKT, which expresses dominance over JNK.
- EGFR: level 1 if S_22 = 1 and not (S_7 = 1 or S_10 = 1) or S_47 = 1 and not (S_7 = 1 or S_10 = 1); otherwise 0
   inputs: SPRY (activates), GRB2 (inhibits), PKC (inhibits), EGFR_stimulus (activates)
   EGFR is activated by SPRY and EGFR_stimulus. PKC and GRB2 negatively regulate EGFR and express dominance over SPRY and EGRF_stimulus.
- MSK: level 1 if S_39 = 1 or S_30 = 1; otherwise 0
   inputs: ERK (activates), p38 (activates)
   ERK or p38 activate MSK.
- BCL2: level 1 if S_46 = 1 and S_24 = 1; otherwise 0
   inputs: CREB (activates), AKT (activates)
   CREB activates BCL2 in the presence of AKT.
- p38: level 1 if S_41 = 1 and not (S_8 = 1) or S_28 = 1 and not (S_8 = 1) or S_28 = 1 and S_34 = 1 or S_28 = 1 and S_45 = 1 or S_34 = 1 and S_41 = 1 or S_41 = 1 and S_45 = 1 or S_28 = 1 and S_41 = 1 or S_34 = 1 and not (S_8 = 1) or S_45 = 1 and not (S_8 = 1) or S_34 = 1 and S_45 = 1; otherwise 0
   inputs: TAOK (activates), DUSP1 (inhibits), MAP3K1_3 (activates), TAK1 (activates), MTK1 (activates)
   MAP3K1_3 and MTK1 activate p38. MAP3K1_3 activate p38, when DUSP1 is inactive. MTK1 activates p38, when DUSP1 is inactive. TAK1 adn MTK1 activate p38. TAK1 and MAP3K1_3 activate p38. TAK1 and TAOK activate p38. TAK1 activates p38, when DUSP1 is inactive. TAOK and MAP3K1_3 activate p38. TAOK and MTK1 activate p38. TAOK activates p38, when DUSP1 is inactive.
- MYC: level 1 if S_37 = 1 and S_33 = 1 or S_37 = 1 and S_24 = 1; otherwise 0
   inputs: MAX (activates), MSK (activates), AKT (activates)
   MSK and MAX activate MYC. MSK and AKT activate MYC.
- MAP3K1_3: level 1 if S_42 = 1; otherwise 0
   inputs: RAS (activates)
   RAS activates MAP3K1_3.
- RAS: level 1 if S_50 = 1 or S_21 = 1; otherwise 0
   inputs: PLCG (activates), SOS (activates)
   PLCG or SOS activate RAS.
- Proliferation: level 1 if S_51 = 1 and S_40 = 1 and not (S_4 = 1); otherwise 0
   inputs: p70 (activates), MYC (activates), p21 (inhibits)
   p70 and MYC and not p21 activate proliferation.
- MEK1_2: level 1 if S_26 = 1 and not (S_15 = 1 or S_11 = 1) or S_41 = 1 and not (S_15 = 1 or S_11 = 1); otherwise 0
   inputs: RAF (activates), PPP2CA (inhibits), AP1 (inhibits), MAP3K1_3 (activates)
   MAP3K1_3 or RAF and not AP1 or not PPP2CA activate MEK1_2.
- MTK1: level 1 if S_14 = 1; otherwise 0
   inputs: GADD45 (activates)
   GADD 45 activate MTK1.
- CREB: level 1 if S_37 = 1; otherwise 0
   inputs: MSK (activates)
   CREB is activated by MSK.
- PTEN: level 1 if S_32 = 1; otherwise 0
   inputs: p53 (activates)
   p53 activates PTEN.
- ATF2: level 1 if S_39 = 1 or S_25 = 1; otherwise 0
   inputs: p38 (activates), JNK (activates)
   JNK and p38 are positive regulators of ATF2.
- SOS: level 1 if S_7 = 1 and not (S_17 = 1); otherwise 0
   inputs: GRB2 (activates), RSK (inhibits)
   GRB2 and NOT RSK activates SOS.
- p70: level 1 if S_20 = 1 and S_30 = 1; otherwise 0
   inputs: ERK (activates), PDK1 (activates)
   PDK1 and ERK activate p70.
- ATM: level 1 if S_31 = 1; otherwise 0
   inputs: DNA_damage (activates)
   DNA_damage activates ATM.
- ELK1: level 1 if S_25 = 1 or S_30 = 1 or S_39 = 1; otherwise 0
   inputs: ERK (activates), p38 (activates), JNK (activates)
   ERK, JNK, and p38 are all activators of ELK1.